Vitamin D metabolism in Haemonchus contortus
Subsystem of Haecon_GEMv05, a genome-scale metabolic model of Haemonchus contortus. It holds 27 reactions and 9 genes.

1. MAR02130, EC 1.14.13.-
   23s,25-dihydroxyvitamin D3 + H2O + NADP+ <=> calcidiol + H+ + NADPH + O2  (mitochondria)
   Genes: V3C99_013139 or V3C99_015162
   Evidence: PMID 11012668

2. calcidiol,adrenodoxin:oxygen oxidoreductase (1-hydroxylating) (MAR08008)
   calcidiol + H+ + NADPH + O2 => calcitriol + H2O + NADP+  (mitochondria)
   Genes: V3C99_003984

3. MAR02138_Human-GEM, EC 1.14.13.126
   calcidiol + H+ + NADPH + O2 => (24R)-24,25-dihydroxycalciol + H2O + NADP+  (mitochondria)
   Genes: ENSG00000019186
   Evidence: PMID 12466393, 12485911

4. MAR08006
   (24R)-24,25-dihydroxycalciol + H+ + NADPH + O2 => calcitetrol + H2O + NADP+  (mitochondria)

5. MAR02143, EC 1.14.13.-
   calcitetrol + H+ + NADPH + O2 => 24-oxo-1alpha,25-dihydroxyvitamin D3 + 2 H2O + NADP+  (mitochondria)
   Genes: V3C99_013139 or V3C99_015162

6. MAR02145, EC 1.14.13.-
   24-oxo-1alpha,25-dihydroxyvitamin D3 + H+ + NADPH + O2 => 24-oxo-1alpha,23,25-trihydroxyvitamin D3 + H2O + NADP+  (mitochondria)
   Genes: V3C99_013139 or V3C99_015162
   Evidence: PMID 11012668

7. MAR02132, EC 1.14.13.-
   23s,25-dihydroxyvitamin D3 + H+ + NADH + O2 => 23S,25,26-trihydroxyvitamin D3 + H2O + NAD+  (mitochondria)
   Genes: V3C99_013139 or V3C99_015162
   Evidence: PMID 11012668

8. MAR02134, EC 1.14.13.-
   23S,25,26-trihydroxyvitamin D3 + O2 => 25-hydroxyvitamin D3-26,23-lactol + H2O2  (mitochondria)
   Genes: V3C99_013139 or V3C99_015162
   Evidence: PMID 11012668

9. MAR02136, EC 1.14.13.-
   25-hydroxyvitamin D3-26,23-lactol + O2 => 25-hydroxyvitamin D3-26,23-lactone + H2O2  (mitochondria)
   Genes: V3C99_013139 or V3C99_015162
   Evidence: PMID 11012668

10. MAR08003
   24R,25-dihyoxyvitamin D2 + H+ + NADPH + O2 => 1-alpha,24R,25-trihydroxyvitamin D2 + H2O + NADP+  (mitochondria)

11. MAR08004
   25-hydroxyvitamin D2 + H+ + NADPH + O2 => 1-alpha,25-dihydroxyvitamin D2 + H2O + NADP+  (mitochondria)
   Genes: V3C99_003984

12. MAR08005
   1-alpha,25-dihydroxyvitamin D2 + H+ + NADPH + O2 => 1-alpha,24R,25-trihydroxyvitamin D2 + H2O + NADP+  (mitochondria)

13. MAR08012
   lumisterol 3 <=> previtamin D3  (cytosol)

14. MAR08011
   previtamin D3 <=> provitamin D3  (cytosol)

15. MAR02114
   provitamin D3 => vitamin D3  (cytosol)

16. calciol,NADPH-hemoprotein reductase:oxygen oxidoreductase (25-hydroxylating) (MAR02115), EC 1.14.13.159
   H+ + NADPH + O2 + vitamin D3 => calcidiol + H2O + NADP+  (cytosol)
   Genes: V3C99_012815 or V3C99_013232 or V3C99_013894 or V3C99_015041 or V3C99_015153
   Evidence: PMID 15465040, 7937829

17. calcidiol,adrenodoxin:oxygen oxidoreductase (1-hydroxylating) (MAR02118), EC 1.14.13.13
   calcidiol + H+ + NADPH + O2 => calcitriol + H2O + NADP+  (cytosol)
   Genes: V3C99_003984
   Evidence: PMID 11856765, 12855575

18. MAR02129, EC 1.14.13.-
   calcidiol + H+ + NADPH + O2 => 23s,25-dihydroxyvitamin D3 + H2O + NADP+  (cytosol)
   Genes: V3C99_013139 or V3C99_015162
   Evidence: PMID 11012668

19. MAR02131, EC 1.14.13.-
   23s,25-dihydroxyvitamin D3 + H+ + NADH + O2 => 23S,25,26-trihydroxyvitamin D3 + H2O + NAD+  (cytosol)
   Genes: V3C99_013139 or V3C99_015162
   Evidence: PMID 11012668

20. MAR02133, EC 1.14.13.-
   23S,25,26-trihydroxyvitamin D3 + O2 => 25-hydroxyvitamin D3-26,23-lactol + H2O2  (cytosol)
   Genes: V3C99_013139 or V3C99_015162
   Evidence: PMID 11012668

21. MAR02135, EC 1.14.13.-
   25-hydroxyvitamin D3-26,23-lactol + O2 => 25-hydroxyvitamin D3-26,23-lactone + H2O2  (cytosol)
   Genes: V3C99_013139 or V3C99_015162
   Evidence: PMID 11012668

22. MAR08014
   previtamin D3 <=> vitamin D3  (cytosol)

23. MAR08013
   previtamin D3 <=> tachysterol 3  (cytosol)

24. MAR03435, EC 2.3.1.16
   NADPH + O2 + 24,25,26,27-Tetranor-23-Oxo-Hydroxyvitamin D3 => calcitroic acid + H2O + NADP+  (cytosol)
   Evidence: PMID 11012668

25. MAR02139_Human-GEM, EC 1.14.13.126
   (24R)-24,25-dihydroxycalciol + H+ + NADH + O2 => calcitetrol + H2O + NAD+  (cytosol)
   Genes: ENSG00000019186

26. MAR02142, EC 1.14.13.-
   calcitetrol + H+ + NADPH + O2 => 24-oxo-1alpha,25-dihydroxyvitamin D3 + 2 H2O + NADP+  (cytosol)
   Genes: V3C99_013139 or V3C99_015162

27. MAR02144, EC 1.14.13.-
   24-oxo-1alpha,25-dihydroxyvitamin D3 + H+ + NADPH + O2 => 24-oxo-1alpha,23,25-trihydroxyvitamin D3 + H2O + NADP+  (cytosol)
   Genes: V3C99_013139 or V3C99_015162
   Evidence: PMID 11012668